Type: protein
Organism: Severe acute respiratory syndrome-related coronavirus

Targets:
[this protein] ([this protein], Severe acute respiratory syndrome-related coronavirus) down-regulates the activity of IRF3 (indirect). PMID 17715225
[this protein] ([this protein], Severe acute respiratory syndrome-related coronavirus) down-regulates the activity of IRF7 (indirect). PMID 17715225
[this protein] ([this protein], Severe acute respiratory syndrome-related coronavirus) down-regulates the activity of JUN (indirect). PMID 17715225
[this protein] ([this protein], Severe acute respiratory syndrome-related coronavirus) down-regulates the activity of STAT1 (indirect). PMID 17715225

Regulator: Host translation inhibitor nsp1
Identifier: P0C6X7-PRO_0000037309
Protein name: Replicase polyprotein 1ab